adhumulone
Homo sapiens, Comparative Toxicogenomics Database, MeSH C442488

Adhumulone results in decreased activity of protein:
- AKR1B10 (PMID 30469331)
